Organism: Acidithiobacillus ferrooxidans (strain ATCC 23270 / DSM 14882 / CIP 104768 / NCIMB 8455) (Ferrobacillus ferrooxidans (strain ATCC 23270))

Sub-pathway: (R)-pantoate from 3-methyl-2-oxobutanoate
Step 1 of 2: 3-methyl-2-oxobutanoate hydroxymethyltransferase, gene panB (AFE_1771), UniProt B7JBM8, EC 2.1.2.11
  (6R)-5,10-methylene-5,6,7,8-tetrahydrofolate + 3-methyl-2-oxobutanoate + H2O = 2-dehydropantoate + (6S)-5,6,7,8-tetrahydrofolate [RHEA:11824]
  Cofactors: Mg(2+)
  Location: Cytoplasm
  Evidence for the pathway: by sequence model

Sub-pathway: (R)-pantothenate from (R)-pantoate and beta-alanine
Step 1 of 1: Pantothenate synthetase, gene panC (AFE_1770), UniProt B7JBM7, EC 6.3.2.1
  (R)-pantoate + beta-alanine + ATP = (R)-pantothenate + AMP + diphosphate + H(+) [RHEA:10912]
  Location: Cytoplasm
  Evidence for the pathway: by sequence model

Pathway: (R)-pantothenate biosynthesis (cofactor biosynthesis) in Acidithiobacillus ferrooxidans (strain ATCC 23270 / DSM 14882 / CIP 104768 / NCIMB 8455) (Ferrobacillus ferrooxidans (strain ATCC 23270)).
